AMP phosphorylase
KEGG ortholog K18931
Symbol: deoA
EC: 2.4.2.57

Reactions catalysed
* AMP + Orthophosphate <=> Adenine + D-Ribose 1,5-bisphosphate (R10836)
* CMP + Orthophosphate <=> Cytosine + D-Ribose 1,5-bisphosphate (R10837)
* UMP + Orthophosphate <=> Uracil + D-Ribose 1,5-bisphosphate (R10838)

Pathways
* Purine metabolism (map00230)
* Pyrimidine metabolism (map00240)
* Metabolic pathways (map01100)
* Nucleotide metabolism (map01232)

Modules
* Pentose bisphosphate pathway (nucleoside degradation), archaea, nucleoside/NMP => 3-PGA/glycerone phosphate (M00968)

Functional classification
* Enzymes > 2. Transferases > 2.4  Glycosyltransferases > 2.4.2  Pentosyltransferases > 2.4.2.57  AMP phosphorylase

Cross-references
* COG: COG0213

References
* Sato T et al. Archaeal type III RuBisCOs function in a pathway for AMP metabolism. Science 315:1003-6 (2007) doi:10.1126/science.1135999
